Diethylstilbestrol
Homo sapiens, Comparative Toxicogenomics Database, MeSH D004054

Diethylstilbestrol results in increased expression of mRNA:
- AAMP, ACAP2, ACTB, ACTG2, AGPAT2, ANP32B, ARF6, ARGLU1, ARHGAP1, ARL14EP, ASAH1, ATF2, ATP1B1, BTN3A2, CAV1, CDKAL1, CLDN11, CNN3, COMMD8, COQ10B, CPA4, CREM, CRIM1, CRIPT, CTNNB1, CUL2, DBN1, DDB1, DDX3X, DEPDC1, DHX9, EGR1, EIF1AD, EIF2B3, EIF3M, EIF4EBP2, EIF5AL1, ELF1, EXOC6B, F3, FAM234B, FBXO21, FDX1, FUCA2, GADD45A, GALNT10, GAPVD1, GDI2, GFUS, GGH, GLIPR1, GPC6, GPRC5A, GRINA, H6PD, HIBADH, HIKESHI, HMGN5, HNRNPA0, HNRNPH1, ID4, IFNGR1, IPO7, KDM2B, KHDRBS1, KMT5A, LSM5, MAPKAP1, MARCHF6, MARCKS, MAT2B, MBOAT2, METTL2B, MFN1, MLLT10, MMAB, MRAS, MRPL18, MTA2, NASP, NEIL2, NET1, NINJ1, NKX3-1, NOL10, NOL9, NR2F1, NUB1, NUCKS1, NUDT4, NUP155, OTUD7B, PALS2, PDCD4, PDIA4, PDLIM5, PHF6, PHLDA1, PIM2, PIP4K2A, PIP4K2C, PIP5K1A, PKP2, PLAAT3, PPP1CB, PPP2R2A, PREPL, PSMB4, PSPH, PTBP2, PUM3, QTRT2, RAB11FIP2, RAB3B, RAB9A, RAP1GDS1, RIT1, RNF115, RNF2, RNF25, ROBO1, RPF1, RPL12, RPS25, RREB1, RRM2, RRP15, RUFY3, SCD, SDAD1, SEC22B, SEC22C, SERINC5, SET, SFXN1, SGO2, SH3BGRL2, SH3D19, SKIC3, SLC16A4, SLC30A7, SMU1, SORBS3, SOX5, SRGN, STC1, STT3A, STX2, SWI5, TAF1D (PMID 36621641)
- TALDO1, TAP2, TCERG1, TMED4, TMEM134, TMEM54, TMTC3, TNFRSF1A, TRA2A, TRAPPC2, TRIM26, TRIM5, TRIM52-AS1, TSEN15, TUBA1C, UBE2D4, UBN2, UTP15, UVRAG, WDR43, WEE1, WSB2, WWTR1, ZCCHC7, ZDHHC3, ZNF655 (PMID 36621641)
- ADAMTS9, AFF3, ALPG, ANO1, ANPEP, ARL4D, ASRGL1, BFSP2, CA2, CABLES1, CAPN9, CBFA2T3, CEBPB, CEBPD, CHAC2, CILP, DEPTOR, DHRS3, DOK4, EGLN3, ELF3, EPB41L2, ESPN, FHL2, FOXD1, FUT5, FZD5, G0S2, GALNT4, GDPD5, GREB1, HES2, IL4R, ITPK1, KCNF1, KCNJ5, LAMB3, MET, MLPH, MSMB, NRIP1, NRTN, OLFM1, OLFML3, PIM1, PKDCC, PLCB1, PLXDC2, PRR5L, RBM24, RELN, RGS10, S1PR3, SIAH2, SLC3A2, SLC6A6, SLC7A5, SOX17, TGFA, THBS1, WNT2B (PMID 19371625)
- ADCY1, ADORA1, APOE, ARHGDIA, CAPNS1, CDC20, CDK10, CDK5, CDKN1C, CKS1B, CKS2, CLU, DAD1, DCC, DDIT3, DDR1, DNPH1, FGR, FLT3LG, FOSL1, FZD2, HINT1, IGFBP2, ITGB7, JAK3, LYN, MAP2K1, MLH1, MMP11, MYC, NME1, NME2, NOP2, PDCD6, POLA1, PRKCSH, PTMA, RAP1GAP, RFC5, RPA3, RPS19, RPS3A, SKI, STAT1, TNK2, TOB1, TRAF3, YWHAB (PMID 15766595)
- ABHD2, AREG, CA12, CCND1, CD44, CXCL12, FOXC1, JAK2, MICAL2, MYB, MYBL1, NMRK1, PLAUR, PRSS23, PTGES, RAPGEFL1, RCL1, RET, SGK1, SGK3, SMOX, SVIL, TFAP2C, WWC1 (PMID 26865669)
- AKR1B10, ASF1A, FBXO30, GCLC, GCNT3 (PMID 26198647)
- MAOA, SERPINA3, TFF1, TGFB3 (PMID 10811566)
- B4GALT1, EEIG1, PDZK1 (PMID 14605097)
- CITED2, GSTM3, SLC6A14 (PMID 11331657)
- EGR3, SLC7A11, WARS1 (PMID 15159206)
- CYP26A1, CYP26B1 (PMID 32088792)
- CYP2B6, CYP3A4 (PMID 21924250)
- ESR1 (PMID 29883470)
- EZH2 (PMID 21761357)
- GPER1 (PMID 29783106)
- HOTAIR (PMID 24533973)
- HOXA10 (PMID 15236964)
- HOXA9 (PMID 16632680)
- IGFBP6 (PMID 15846301)
- PGR (PMID 11391616)
- RACK1 (PMID 32328699)

Diethylstilbestrol results in decreased expression of mRNA:
- ACIN1, ACOT7, ACTA2, ADI1, AGO2, AK3, AP3M1, APC, APEX1, APPL1, ARF5, ARFIP2, ARL8B, ARMC1, ARPC5L, ATAD3A, ATP5MF, ATP6V1F, B3GLCT, BAZ1A, BCAS2, BDNF, BLOC1S1, BLOC1S4, BLVRA, BRD2, BUD23, C1GALT1C1, CACYBP, CAMSAP2, CAND1, CAP2, CAPRIN1, CARS2, CCDC85B, CCN3, CCT7, CD164, CDC42BPA, CDCA3, CENPU, CHD1, CHPF, CIBAR1, CISD1, CKAP2L, CMSS1, COMMD9, COPA, COPS8, CUL3, CYP20A1, CYSTM1, CZIB, DAD1, DESI2, DMXL1, DNAJC1, DNAJC8, DOCK7, DPM3, DR1, DTX3L, EBAG9, EEF1E1, EIF2B1, EIF4A2, EIF4G2, ERLIN1, ERLIN2, ESD, FAM133B, FAM229B, FARSB, FHL2, FLAD1, FN1, FST, G0S2, G2E3, GCN1, GLIS3, GLRX, GMPS, GNAI2, GNL3, GNPTAB, GOLGB1, GOPC, GPATCH4, GTPBP4, GTPBP8, HADHA, HAX1, HELLS, HMBS, HMGCS1, HPS1, IK, IMPDH2, ING1, ING2, KCTD9, KIAA1586, KLHL20, LHPP, LRPAP1, LYST, MAGEF1, MAPK14, MCFD2, MGAT1, MGST3, MOSPD1, MPC2, MRPL23, MRPL55, MSRB2, MTRFR, MYG1, NAA10, NCBP2, NDFIP1, NDUFA10, NENF, NIBAN1, NOL8, NOP58, NPPB, NQO2, NSD1, OXTR, PA2G4, PCMTD1, PFDN6, PIGX, PLRG1, POLR1D, POLR2L, PPA1, PPA2, PPHLN1, PPP1R7, PPT1, PQBP1, PRDM1, PRP4K, PSD3, PSMA2, PSMD1 (PMID 36621641)
- PSME4, PTGES2, PTPN12, PTPRK, PWP1, RABIF, RAP1A, RBM23, RBM7, RBMS1, RHBDD2, RHOA, RNASEH1, RNF141, RNPEP, RPL15, SBNO1, SCFD1, SEC61A1, SECISBP2, SESN3, SFRP4, SKP2, SMAD9, SMARCA1, SMIM10, SMIM20, SMS, SNX2, SPC25, SPP1, SPR, SPRYD7, SQLE, SRI, SRSF10, SRSF11, SRSF7, SSB, STAMBP, STC2, STEAP3, STIP1, TBCC, TCF7L2, TFDP2, TM2D1, TM7SF3, TMEM120A, TMEM222, CDC50A, TNIK, TPM2, TPMT, TPRA1, TPRG1L, TRAFD1, TRIP6, TSR2, TUBA1A, TUBGCP2, UBE2H, UBE2J1, UBE2N, UBXN1, VARS1, WDR12, XPA, ZDHHC12, ZNF252P, ZNF292, ZNF638, ZNF664 (PMID 36621641)
- ABCC3, ACKR2, CFAP126, CFAP45, CYP1A1, DNAI7, EFEMP2, ERP27, FAM107A, FNDC11, FOLR1, FOXJ1, GALR2, HAPLN3, KRT17, MEOX1, MFGE8, NGEF, NIBAN2, PIK3IP1, PRODH, RAB20, RASAL1, RBP1, SAT1, TNFRSF25, ZMYND10 (PMID 19371625)
- ALAD, CLMN, DYRK2, EFNA1, EPHA4, ID3, KYNU, PIK3R3, PLEKHF2, RHBDF1, SSBP2, TFAP2A, TFPI (PMID 26865669)
- ARHGDIA, ENO2, SELENBP1, SLC12A2 (PMID 15159206)
- CYP11A1, DLX4, HSD17B1, HSD3B1 (PMID 12858341)
- AXIN2, HDAC10, HDAC7 (PMID 32088792)
- LPO, MTOR (PMID 34748853)
- LAMP3 (PMID 20678512)
- MIR34B (PMID 22113133)
- SLC7A11 (PMID 26198647)
- TP53 (PMID 27825931)
- WNT7A (PMID 16534752)

Diethylstilbestrol results in increased activity of protein:
- CAMK4, RELA (PMID 16413991)
- CASP3 (PMID 16924424)
- CTSB (PMID 703988)
- CYP3A4 (PMID 23384967)
- ESR1 (PMID 11331656)
- ESR2 (PMID 19161236)
- HSF1 (PMID 34170685)
- NR1I3 (PMID 26187274)
- REN (PMID 45830)

Diethylstilbestrol affects the expression of mRNA:
- CASK, CASP8AP2, CCL26, ERBIN, MALSU1, TUT7, VCPKMT (PMID 36621641)
- CSTA (PMID 27825931)

Diethylstilbestrol results in increased expression of protein:
- CCND1, JAG1 (PMID 22113133)
- EZH2 (PMID 21761357)
- IGFBP6 (PMID 15846301)
- PGR (PMID 20172022)
- RACK1 (PMID 32328699)
- SASS6 (PMID 36384894)
- SCD (PMID 36621641)

Diethylstilbestrol results in decreased activity of protein:
- ABCB11 (PMID 24014644)
- AR (PMID 15316697)
- CYP19A1 (PMID 17599374)
- HSD3B1 (PMID 36374910)
- SLC2A1 (PMID 14642735)
- SULT1E1 (PMID 16914110)

Diethylstilbestrol binds to protein:
- ESR1, ESR2 (PMID 10964929)
- AHR (PMID 20436506)
- AR (PMID 14751673)
- ESRRG (PMID 11447273)
- SHBG (PMID 25349334)

Diethylstilbestrol results in decreased expression of protein:
- ABCB1 (PMID 16925584)
- KLK3 (PMID 15846301)

Diethylstilbestrol affects the localization of protein:
- CYCS (PMID 16924424)

Diethylstilbestrol results in increased acetylation of promoter:
- EZH2 (PMID 25088689)

Diethylstilbestrol results in increased methylation of promoter:
- EZH2 (PMID 25088689)

Diethylstilbestrol results in increased secretion of protein:
- PRL (PMID 7168914)

Diethylstilbestrol results in decreased localization of protein:
- SOX17 (PMID 24154490)

Diethylstilbestrol analog results in decreased activity of protein:
- STS (PMID 15597397)

Diethylstilbestrol results in decreased expression of mRNA alternative form:
- TUBB4A (PMID 15924336)

Diethylstilbestrol results in decreased expression of protein alternative form:
- TUBB4A (PMID 15924336)

Interactions in context:
- Diethylstilbestrol inhibits the reaction [ABCB11 protein results in increased transport of Taurocholic Acid] (PMID 24014644)
- Diethylstilbestrol binds to and results in decreased activity of AR protein (PMID 16876421)
- Diethylstilbestrol inhibits the reaction [Metribolone results in increased activity of AR protein] (PMID 18324785)
- Diethylstilbestrol inhibits the reaction [Stanozolol binds to and results in increased activity of AR protein] (PMID 29162470)
- 2',3',4',5'-tetrachloro-4-biphenylol inhibits the reaction [Diethylstilbestrol results in increased activity of CAMK4 protein] (PMID 16413991)
- [Lipopolysaccharides co-treated with Diethylstilbestrol] results in increased expression of CD86 protein (PMID 32328699)
- Diethylstilbestrol inhibits the reaction [Acetylcholine affects the activity of [CHRNA3 protein binds to CHRNB4 protein]] (PMID 11711029)
- Diethylstilbestrol promotes the reaction [Tamoxifen inhibits the reaction [Acetylcholine affects the activity of [CHRNA3 protein binds to CHRNB4 protein]]] (PMID 11711029)
- Diethylstilbestrol inhibits the reaction [Acetylcholine affects the activity of [CHRNA4 protein binds to CHRNB2 protein]] (PMID 11711029)
- Diethylstilbestrol promotes the reaction [CREBBP protein binds to EZH2 promoter] (PMID 25088689)
- Diethylstilbestrol promotes the reaction [CREBBP protein binds to HOTAIR promoter] (PMID 24533973)
- Diethylstilbestrol promotes the reaction [ESR1 protein binds to CREBBP protein] (PMID 32088792)
- KMT2D mutant form inhibits the reaction [Diethylstilbestrol promotes the reaction [CREBBP protein binds to EZH2 promoter]] (PMID 25088689)
- Fulvestrant inhibits the reaction [Diethylstilbestrol affects the localization of CYCS protein] (PMID 16924424)
- CYP1A2 protein affects the susceptibility to Diethylstilbestrol (PMID 8242868)
- Diethylstilbestrol promotes the reaction [EP300 protein binds to EZH2 promoter] (PMID 25088689)
- Diethylstilbestrol promotes the reaction [EP300 protein binds to HOTAIR promoter] (PMID 24533973)
- KMT2D mutant form inhibits the reaction [Diethylstilbestrol promotes the reaction [EP300 protein binds to EZH2 promoter]] (PMID 25088689)
- Diethylstilbestrol analog binds to and results in increased activity of ESR1 protein (PMID 24548648)
- Diethylstilbestrol binds to and results in decreased activity of ESR1 protein (PMID 25012808)
- Diethylstilbestrol binds to and results in increased activity of ESR1 protein (PMID 10397250, 12579585, 12765243)
- [Diethylstilbestrol binds to ESR1 protein] which binds to NCOA2 protein (PMID 15123288)
- [Diethylstilbestrol co-treated with ESR1 protein] results in increased expression of LTF mRNA (PMID 21783566)
- Diethylstilbestrol inhibits the reaction [16 alpha-iodoestradiol binds to ESR1 protein] (PMID 9048584)
- Diethylstilbestrol inhibits the reaction [Coumestrol binds to ESR1 protein] (PMID 30143207)
- Diethylstilbestrol inhibits the reaction [Estradiol binds to ESR1 protein] (PMID 10964929, 11354909, 11465389)
- Diethylstilbestrol promotes the reaction [ESR1 protein binds to EZH2 promoter] (PMID 25088689)
- Diethylstilbestrol promotes the reaction [ESR1 protein binds to HOTAIR promoter] (PMID 24533973)
- Diethylstilbestrol promotes the reaction [ESR1 protein binds to HOXA10 promoter] (PMID 15236964)
- Diethylstilbestrol promotes the reaction [ESR1 protein binds to ILK protein] (PMID 32088792)
- Diethylstilbestrol promotes the reaction [ESR1 protein binds to MED1 protein] (PMID 32088792)
- Diethylstilbestrol promotes the reaction [ESR1 protein binds to NCOA1 protein] (PMID 10964929, 32088792)
- Diethylstilbestrol promotes the reaction [ESR1 protein binds to NCOA2 protein] (PMID 10964929, 32088792)
- Diethylstilbestrol promotes the reaction [ESR1 protein binds to NCOA3 protein] (PMID 32088792)
- Diethylstilbestrol promotes the reaction [ESR1 protein binds to NCOA6 protein] (PMID 32088792)
- Diethylstilbestrol promotes the reaction [ESR1 protein binds to NR0B1 protein] (PMID 32088792)
- Diethylstilbestrol promotes the reaction [ESR1 protein binds to NR0B2 protein] (PMID 32088792)
- Diethylstilbestrol promotes the reaction [ESR1 protein binds to NRIP1 protein] (PMID 32088792)
- Diethylstilbestrol promotes the reaction [ESR1 protein binds to NRIP1 protein mutant form] (PMID 32088792)
- Diethylstilbestrol promotes the reaction [ESR1 protein binds to PNRC1 protein] (PMID 32088792)
- Diethylstilbestrol promotes the reaction [ESR1 protein binds to PPARGC1A protein] (PMID 32088792)
- Diethylstilbestrol promotes the reaction [ESR1 protein binds to TRIM24 protein] (PMID 32088792)
- Diethylstilbestrol promotes the reaction [ESR1 protein modified form binds to NCOA1 protein modified form] (PMID 23383871)
- Diethylstilbestrol promotes the reaction [NCOA2 protein binds to ESR1 protein] (PMID 15084758)
- Diethylstilbestrol results in increased activity of and affects the localization of ESR1 protein (PMID 21256200)
- ESR1 mRNA affects the susceptibility to Diethylstilbestrol (PMID 19492024)
- ESR1 protein promotes the reaction [Diethylstilbestrol results in increased expression of HOTAIR mRNA] (PMID 24533973)
- Fulvestrant inhibits the reaction [Diethylstilbestrol binds to and results in increased activity of ESR1 protein] (PMID 18028983)
- Diethylstilbestrol binds to and results in increased activity of ESR2 protein (PMID 12765243, 33049310)
- [Diethylstilbestrol binds to ESR2 protein] which binds to NCOA2 protein (PMID 15123288)
- [Diethylstilbestrol co-treated with ESR2 protein] results in increased expression of LTF mRNA (PMID 21783566)
- Diethylstilbestrol inhibits the reaction [Estradiol binds to ESR2 protein] (PMID 10964929, 9751507)
- Diethylstilbestrol promotes the reaction [ESR2 protein alternative form binds to ESR2 protein alternative form] (PMID 16938840)
- Diethylstilbestrol promotes the reaction [ESR2 protein binds to ESR2 protein] (PMID 36513145)
- Diethylstilbestrol promotes the reaction [ESR2 protein binds to EZH2 promoter] (PMID 25088689)
- Diethylstilbestrol promotes the reaction [ESR2 protein binds to HOTAIR promoter] (PMID 24533973)
- Diethylstilbestrol promotes the reaction [ESR2 protein binds to HOXA10 promoter] (PMID 15236964)
- Diethylstilbestrol promotes the reaction [ESR2 protein binds to NCOA1 protein] (PMID 10964929)
- Diethylstilbestrol promotes the reaction [ESR2 protein binds to NCOA2 protein] (PMID 10964929)
- ESR2 protein promotes the reaction [Diethylstilbestrol results in increased expression of HOTAIR mRNA] (PMID 24533973)
- Diethylstilbestrol binds to and results in decreased activity of ESRRA protein (PMID 11559547)
- Diethylstilbestrol inhibits the reaction [ESRRA protein results in increased expression of TFF1 mRNA] (PMID 11559547)
- Diethylstilbestrol binds to and results in decreased activity of ESRRB protein (PMID 11559547)
- Diethylstilbestrol inhibits the reaction [ESRRB protein results in increased expression of TFF1 mRNA] (PMID 11559547)
- Diethylstilbestrol binds to and affects the activity of ESRRG protein (PMID 16889744)
- Diethylstilbestrol binds to and results in decreased activity of ESRRG protein (PMID 11559547, 14751226)
- Diethylstilbestrol binds to and results in increased activity of ESRRG protein (PMID 12579585)
- Diethylstilbestrol inhibits the reaction [ESRRG protein results in increased expression of TFF1 mRNA] (PMID 11559547)
- Diethylstilbestrol promotes the reaction [KMT2C protein binds to EZH2 promoter] (PMID 25088689)
- Diethylstilbestrol promotes the reaction [KMT2D protein binds to EZH2 promoter] (PMID 25088689)
- KMT2C mutant form inhibits the reaction [Diethylstilbestrol results in increased expression of EZH2 mRNA] (PMID 25088689)
- KMT2D mutant form inhibits the reaction [Diethylstilbestrol results in increased acetylation of EZH2 promoter] (PMID 25088689)
- KMT2D mutant form inhibits the reaction [Diethylstilbestrol results in increased expression of EZH2 mRNA] (PMID 25088689)
- KMT2D mutant form inhibits the reaction [Diethylstilbestrol results in increased methylation of EZH2 promoter] (PMID 25088689)
- Diethylstilbestrol inhibits the reaction [GSTP1 protein results in increased metabolism of 1-chloro-2,4-dinitrobenzene-glutathione conjugate] (PMID 23769903)
- Diethylstilbestrol promotes the reaction [KMT2A protein binds to HOTAIR promoter] (PMID 24533973)
- [Diethylstilbestrol promotes the reaction [KMT2A protein binds to HOTAIR promoter]] which results in increased expression of HOTAIR mRNA (PMID 24533973, 24533973)
- Diethylstilbestrol promotes the reaction [KMT2C protein binds to HOTAIR promoter] (PMID 24533973)
- [Diethylstilbestrol promotes the reaction [KMT2C protein binds to HOTAIR promoter]] which results in increased expression of HOTAIR mRNA (PMID 24533973, 24533973)
- Diethylstilbestrol promotes the reaction [NCOA1 protein binds to HOXA10 promoter] (PMID 15236964)
- [Lipopolysaccharides co-treated with Diethylstilbestrol] results in increased secretion of IL6 protein (PMID 32328699)
- Diethylstilbestrol inhibits the reaction [MYH10 protein binds to MYH10 protein] (PMID 16901965)
- Diethylstilbestrol promotes the reaction [NR1I3 protein modified form binds to NCOA1 protein] (PMID 21924250)
- Diethylstilbestrol binds to and results in increased activity of NR1I2 protein (PMID 16054614, 33049310)
- Fulvestrant inhibits the reaction [Diethylstilbestrol results in increased expression of PGR mRNA] (PMID 11391616)
- Bromocriptine inhibits the reaction [Diethylstilbestrol results in increased secretion of PRL protein] (PMID 7168914)
- 4-(6-bromo-1,3-benzodioxol-5-yl)-3a,4,5,9b-3H-cyclopenta(c)quinoline inhibits the reaction [Diethylstilbestrol results in increased expression of RACK1 protein] (PMID 32328699)
- Flutamide inhibits the reaction [Diethylstilbestrol results in increased expression of RACK1 protein] (PMID 32328699)
- Diethylstilbestrol inhibits the reaction [SLC2A1 protein affects the transport of Glucose] (PMID 14642735)
- SULT1A1 protein results in increased metabolism of Diethylstilbestrol (PMID 10623578)
- SULT1A3 protein results in increased metabolism of Diethylstilbestrol (PMID 10623578)
- SULT1B1 protein results in increased metabolism of Diethylstilbestrol (PMID 10623578)
- SULT2A1 protein results in increased metabolism of Diethylstilbestrol (PMID 10623578)
- Diethylstilbestrol binds to and results in increased activity of THRB protein (PMID 33049310)
- [Lipopolysaccharides co-treated with Diethylstilbestrol] results in increased secretion of TNF protein (PMID 32328699)
- Diethylstilbestrol inhibits the reaction [TRPC5 protein results in increased transport of Calcium] (PMID 21127073)
- Diethylstilbestrol inhibits the reaction [[TSHB protein results in increased activity of TSHR protein] which results in increased abundance of Cyclic AMP] (PMID 19766106)
- Diethylstilbestrol inhibits the reaction [Thyroxine binds to TTR protein] (PMID 31077750)
- Androsterone inhibits the reaction [UGT1A1 protein results in increased glucuronidation of Diethylstilbestrol] (PMID 23126256)
- Phenylbutazone inhibits the reaction [UGT1A1 protein results in increased glucuronidation of Diethylstilbestrol] (PMID 23126256)
- UGT1A1 protein results in increased glucuronidation of Diethylstilbestrol (PMID 23126256)
- Phenylbutazone inhibits the reaction [UGT1A3 protein results in increased glucuronidation of Diethylstilbestrol] (PMID 23126256)
- UGT1A3 protein results in increased glucuronidation of Diethylstilbestrol (PMID 23126256)
- Phenylbutazone inhibits the reaction [UGT1A8 protein results in increased glucuronidation of Diethylstilbestrol] (PMID 23126256)
- UGT1A8 protein results in increased glucuronidation of Diethylstilbestrol (PMID 23126256)
- Androsterone inhibits the reaction [UGT2B7 protein results in increased glucuronidation of Diethylstilbestrol] (PMID 23126256)
- UGT2B7 protein results in increased glucuronidation of Diethylstilbestrol (PMID 23126256)

Effects on cell and tissue processes:
- Diethylstilbestrol affects ATP metabolic process, in Hep G2 Cells (PMID 32949729)
- Diethylstilbestrol affects ATP metabolic process, in Induced Pluripotent Stem Cells (PMID 32949729)
- Diethylstilbestrol affects ATP metabolic process, in Neural Stem Cells (PMID 32949729)
- [Diethylstilbestrol affects ATP metabolic process] which results in decreased abundance of Adenosine Triphosphate, in Hep G2 Cells (PMID 32949729)
- [Diethylstilbestrol affects ATP metabolic process] which results in decreased abundance of Adenosine Triphosphate, in Induced Pluripotent Stem Cells (PMID 32949729)
- [Diethylstilbestrol affects ATP metabolic process] which results in decreased abundance of Adenosine Triphosphate, in Neural Stem Cells (PMID 32949729)
- bisphenol A inhibits the reaction [Diethylstilbestrol results in decreased cell population proliferation], in Testis, Cell Line, Tumor (PMID 19654912)
- Diethylstilbestrol results in decreased cell population proliferation, in Testis, Cell Line, Tumor (PMID 19654912)
- Diethylstilbestrol results in decreased cell population proliferation, in HEK293 Cells (PMID 17599374)
- Diethylstilbestrol results in increased cell population proliferation, in MCF-7 Cells (PMID 24062438, 24213142)
- Diethylstilbestrol results in increased cell population proliferation, in Breast, Cell Line, Tumor (PMID 32088792)
- ESR2 protein affects the reaction [Diethylstilbestrol results in decreased cell population proliferation], in Testis, Cell Line, Tumor (PMID 19654912)
- Fulvestrant inhibits the reaction [Diethylstilbestrol results in decreased cell population proliferation], in Testis, Cell Line, Tumor (PMID 19654912)
- Fulvestrant inhibits the reaction [Diethylstilbestrol results in increased cell population proliferation], in MCF-7 Cells (PMID 24213142)
- Diethylstilbestrol affects cellular calcium ion homeostasis, in Neurons, Cell Line, Tumor (PMID 34748853)
- [Diethylstilbestrol affects cellular calcium ion homeostasis] which results in increased abundance of Calcium, in Neurons, Cell Line, Tumor (PMID 34748853)
- Diethylstilbestrol results in decreased cellular metabolic process, in Neurons, Cell Line, Tumor (PMID 34748853)
- Diethylstilbestrol results in decreased cellular metabolic process, in Ovarian Follicle, Cells, Cultured (PMID 36621641)
- Diethylstilbestrol results in increased cellular response to DNA damage stimulus, in Mammary Glands, Human, Epithelial Cells (PMID 27601420)
- 4-(6-bromo-1,3-benzodioxol-5-yl)-3a,4,5,9b-3H-cyclopenta(c)quinoline inhibits the reaction [Diethylstilbestrol results in increased centrosome duplication], in HCT116 Cells (PMID 36384894)
- 4-(6-bromo-1,3-benzodioxol-5-yl)-3a,4,5,9b-3H-cyclopenta(c)quinoline inhibits the reaction [Diethylstilbestrol results in increased centrosome duplication], in Colon, Cell Line (PMID 36384894)
- 4-(6-bromo-1,3-benzodioxol-5-yl)-3a,4,5,9b-3H-cyclopenta(c)quinoline inhibits the reaction [Diethylstilbestrol results in increased centrosome duplication], in Colon, Cell Line, Tumor (PMID 36384894)
- Diethylstilbestrol results in increased centrosome duplication, in HCT116 Cells (PMID 36384894)
- Diethylstilbestrol results in increased centrosome duplication, in Colon, Cell Line (PMID 36384894)
- Diethylstilbestrol results in increased centrosome duplication, in Colon, Cell Line, Tumor (PMID 36384894)
- G36 compound inhibits the reaction [Diethylstilbestrol results in increased centrosome duplication], in HCT116 Cells (PMID 36384894)
- GPER1 protein affects the reaction [Diethylstilbestrol results in increased centrosome duplication], in Colon, Cell Line (PMID 36384894)
- GPER1 protein affects the reaction [Diethylstilbestrol results in increased centrosome duplication], in Colon, Cell Line, Tumor (PMID 36384894)
- PLK4 protein affects the reaction [Diethylstilbestrol results in increased centrosome duplication], in HCT116 Cells (PMID 36384894)
- Diethylstilbestrol results in increased histone acetylation, in MCF-7 Cells (PMID 24533973, 25088689)
- KMT2D mutant form inhibits the reaction [Diethylstilbestrol results in increased histone acetylation], in MCF-7 Cells (PMID 25088689)
- Diethylstilbestrol results in increased histone H3-K4 trimethylation, in MCF-7 Cells (PMID 25088689)
- KMT2D mutant form inhibits the reaction [Diethylstilbestrol results in increased histone H3-K4 trimethylation], in MCF-7 Cells (PMID 25088689)
- Diethylstilbestrol results in increased histone methylation, in MCF-7 Cells (PMID 24533973)
- Diethylstilbestrol results in increased intracellular estrogen receptor signaling pathway, in MCF-7 Cells (PMID 36513145)
- Diethylstilbestrol affects mitotic metaphase, in HCT116 Cells (PMID 36384894)
- 4-(6-bromo-1,3-benzodioxol-5-yl)-3a,4,5,9b-3H-cyclopenta(c)quinoline inhibits the reaction [Diethylstilbestrol affects mitotic sister chromatid separation], in Colon, Cell Line, Tumor (PMID 36384894)
- 4-(6-bromo-1,3-benzodioxol-5-yl)-3a,4,5,9b-3H-cyclopenta(c)quinoline inhibits the reaction [Diethylstilbestrol results in increased mitotic sister chromatid separation], in Colon, Cell Line (PMID 36384894)
- Diethylstilbestrol affects mitotic sister chromatid separation, in HCT116 Cells (PMID 36384894)
- Diethylstilbestrol results in increased mitotic sister chromatid separation, in Colon, Cell Line (PMID 36384894)
- Diethylstilbestrol results in increased mitotic sister chromatid separation, in Colon, Cell Line, Tumor (PMID 36384894)
- Diethylstilbestrol affects mitotic spindle pole body duplication, in HCT116 Cells (PMID 36384894)
- Diethylstilbestrol inhibits the reaction [Colforsin results in increased monoatomic ion transport], in Colon, Cell Line, Tumor (PMID 10991979)
- Diethylstilbestrol results in increased negative regulation of cell population proliferation, in Hep G2 Cells (PMID 32949729)
- Diethylstilbestrol results in increased negative regulation of cell population proliferation, in Induced Pluripotent Stem Cells (PMID 32949729)
- Diethylstilbestrol results in increased negative regulation of cell population proliferation, in Neural Stem Cells (PMID 32949729)
- Diethylstilbestrol results in increased positive regulation of cell population proliferation, in MCF-7 Cells (PMID 29783106, 35307500)
- [Estradiol co-treated with Diethylstilbestrol co-treated with 4-nonylphenol] results in increased positive regulation of cell population proliferation, in MCF-7 Cells (PMID 29783106)
- [Estradiol co-treated with Estrone co-treated with Ethinyl Estradiol co-treated with Estriol co-treated with Diethylstilbestrol co-treated with Estradiol co-treated with 4-tert-octylphenol co-treated with 4-nonylphenol co-treated with bisphenol A] results in increased positive regulation of cell population proliferation, in MCF-7 Cells (PMID 29783106)
- [Estradiol co-treated with Estrone co-treated with Ethinyl Estradiol co-treated with Estriol co-treated with Diethylstilbestrol] results in increased positive regulation of cell population proliferation, in MCF-7 Cells (PMID 29783106)
- [Estriol co-treated with Diethylstilbestrol co-treated with Estradiol co-treated with 4-tert-octylphenol] results in increased positive regulation of cell population proliferation, in MCF-7 Cells (PMID 29783106)
- [Estrone co-treated with Diethylstilbestrol co-treated with Estradiol co-treated with bisphenol A] results in increased positive regulation of cell population proliferation, in MCF-7 Cells (PMID 29783106)
- [Ethinyl Estradiol co-treated with Diethylstilbestrol co-treated with 4-tert-octylphenol co-treated with 4-nonylphenol co-treated with bisphenol A] results in increased positive regulation of cell population proliferation, in MCF-7 Cells (PMID 29783106)
- Diethylstilbestrol results in increased positive regulation of mitotic cell cycle, in MCF-7 Cells (PMID 35307500)
- Diethylstilbestrol results in decreased positive regulation of protein import into nucleus, in Pluripotent Stem Cells, Cells, Cultured (PMID 24154490)
- Diethylstilbestrol affects reactive oxygen species metabolic process, in Neurons, Cell Line, Tumor (PMID 34748853)
- [Diethylstilbestrol affects reactive oxygen species metabolic process] which results in increased abundance of Reactive Oxygen Species, in Neurons, Cell Line, Tumor (PMID 34748853)
- Diethylstilbestrol affects regulation of intracellular estrogen receptor signaling pathway, in MCF-7 Cells (PMID 26865669)
- Diethylstilbestrol results in increased triglyceride biosynthetic process, in Hep G2 Cells (PMID 25111128)
- [Aroclors results in increased xenobiotic metabolic process] inhibits the reaction [Diethylstilbestrol binds to and results in increased activity of ESR1 protein], in Bone and Bones, Cell Line, Tumor (PMID 29162470)
